Pathway figure: Identified glycotransferases involved in O-glycosylation and associated biosynthetic pathway
Paper: Membrane Protein Profiling of Human Colon Reveals Distinct Regional Differences  . Sjoerd van der Post, et al. Mol Cell Proteomics. 2014 Sep;13(9):2277-2287. PMC4159649, Fig. 6
Automatic matches of the figure's words to Homo sapiens gene names (unchecked): FUT3, FUT5, GAL3ST2, GAL, FUT6, B3GALT5, CHST5, B3GNT3, B4GALNT2, ST3GAL4, B3GNT6, C3, GCNT3, B4GALT4

Caption: Identified glycotransferases involved in O-glycosylation and associated biosynthetic pathway. A, identified glycotransferases were quantified in all four colon segments based on the z-score transformed summed protein intensities for ascending (a), transverse (t), descending (d), and sigmoid (s) colon (n = 4). The O-glycans of the MUC2 mucin as determined previously have shown that human colon has only core 3– and core 4–based O-glycan structures. The biosynthetic pathways of the glycans observed were confirmed by the core glycotransferases identified. The lower highlighted area shows the extension of core 4 glycans, which can terminate in various structures. The highlighted region in the top left shows the identified sulfotransferases acting on both core 3 and core 4 structures. Proteins highlighted by an asterisk (*) were significantly (p < 0.05) regulated between ascending and sigmoid colon.
